# Ferrochelatase (UniProt Q53FU1, HMDBP09176)

Organism: Homo sapiens
Type: enzyme
General function: Involved in ferrochelatase activity
Specific function: Catalyzes the ferrous insertion into protoporphyrin IX
Domains: Ferrochelatase (PF00762)

## Associated metabolites
Formyl-CoA; Protoporphyrin IX

## Gene Ontology
Function: catalytic activity; lyase activity; ferrochelatase activity
Process: porphyrin biosynthetic process; heme biosynthetic process; porphyrin metabolic process; tetrapyrrole metabolic process; nitrogen compound metabolic process; metabolic process

## References
PMID 8125298, PMID 9373149